Reaction: hexadecanoate (MNXM108) + 1-octadecanoyl-sn-glycero-3-phosphoethanolamine (MNXM722840) = Phosphatidylethanolamine(18:0/16:0) (MNXM1093867) + H2O (WATER)
Not balanced or not checked.
Compounds:
- hexadecanoate (MNXM108; chebi:7896), C16H31O2, charge -1, SMILES CCCCCCCCCCCCCCCC(=O)[O-]
- 1-octadecanoyl-sn-glycero-3-phosphoethanolamine (MNXM722840; chebi:75036), C23H48NO7P, charge 0, SMILES CCCCCCCCCCCCCCCCCC(=O)OC[C@@H](O)COP(=O)([O-])OCC[NH3+]
- Phosphatidylethanolamine(18:0/16:0) (MNXM1093867; biggM:pe180160)
- H2O (WATER; mnx:WATER), H2O, charge 0, SMILES [H]O[H]

The same reaction in each source database:
- BiGG: H+ + Hexadecanoate (n-C16:0) + 1-Acyl-sn-glycero-3-phosphoethanolamine (n-C18:0) = H2O H2O + Phosphatidylethanolamine(18:0/16:0)

Names: Phospholipase A2 (18:0/16:0) (phosphatidylethanolamine)

Source identifiers: BiGG PLA2PE_STC_PALM_c
MetaNetX MNXR161027
